UMP biosynthesis via de novo pathway in Chloroflexus aurantiacus (strain ATCC 29366 / DSM 635 / J-10-fl)

Class: Pyrimidine metabolism

Sub-pathway: (S)-dihydroorotate from bicarbonate
Step 2 of 3: Aspartate carbamoyltransferase catalytic subunit, gene pyrB (Caur_1891), UniProt A9WDU7, EC 2.1.3.2
  carbamoyl phosphate + L-aspartate = N-carbamoyl-L-aspartate + phosphate + H(+) [RHEA:20013]
  Evidence for the pathway: by sequence model

Sub-pathway: orotate from (S)-dihydroorotate (quinone route)
Step 1 of 1: Dihydroorotate dehydrogenase (quinone), gene pyrD (Caur_3923), UniProt A9WDI1, EC 1.3.5.2
  (S)-dihydroorotate + a quinone = orotate + a quinol [RHEA:30187]
  Cofactors: FMN
  Location: Cell membrane; Peripheral membrane protein
  Evidence for the pathway: by sequence model
